Reaction catalysed:
- keto-D-tagatose + ATP = keto-D-tagatose 6-phosphate + ADP + H(+)
Rhea reactions: keto-D-tagatose + ATP = keto-D-tagatose 6-phosphate + ADP + H(+) (RHEA:15513)
Pathways recorded on its proteins:
- Carbohydrate metabolism (1)

Swiss-Prot proteins (1 in 1 organisms):
- Agrobacterium fabrum (strain C58 / ATCC 33970) (Agrobacterium tumefaciens (strain C58)): Atu3166 (A9CES5)

This is EC 2.7.1.101, tagatose kinase.
Class: Transferases (EC 2.-.-.-) > Transferring phosphorus-containing groups (EC 2.7.-.-) > Phosphotransferases with an alcohol group as acceptor (EC 2.7.1.-)
